Caption: Overview of the mevalonate pathway. The diagram includes the most crucial enzymes, the mediators of synthesis and the point at which phytochemicals disturb the metabolism of HMG-CoA ().
Paper: Cholesterol-Lowering Phytochemicals: Targeting the Mevalonate Pathway for Anticancer Interventions. Kagiso Laka, et al. Front Genet. 2022;13:841639. PMC8981032, F1
Pathway figure: Cholesterol-Lowering Phytochemicals: Targeting the Mevalonate Pathway for Anticancer Interventions
